yddAB
Escherichia coli K-12 MG1655, RegulonDB 14.5

Location: 1575247-1579342, reverse strand
Promoter sequences: the transcription start is the capital letter

Genes in order:
1. yddA (b1496): ABC transporter family protein YddA
2. yddB (b1495): putative TonB-dependent receptor YddB

Transcription units:
- yddA, yddB; repressed by [2Fe-2S] cluster. Weak evidence.
